Reaction: NAD+ + H2O + 2,4-Dinitrobenzaldehyde <-> NADH + H+ + 2,4-Dinitrobenzoate (SABIO-RK)

Homo sapiens: aldehyde dehydrogenase (NAD+) (EC 1.2.1.3), ALDH2 (P05091). Source: Kinetics and Specificity of Human Liver Aldehyde Dehydrogenases toward Aliphatic, Aromatic, and Fused Polycyclic Aldehydes (PMID 8605195).
  - H2O + 2,4-Dinitrobenzaldehyde + NAD+ => H+ + NADH + 2,4-Dinitrobenzoate; tissue liver; pH 9.5, 25 °C; kcat 0.6667 ± 0.1167 s^-1, Km(2,4-Dinitrobenzaldehyde) 3.2e-09 ± 6e-10 M